TBC1D10C: pathway-derived functional interactions
Reactome functional interaction network. Organism: Homo sapiens.

- TBC1D10C acts on [activation] RAB35.